Organism: Pseudomonas aeruginosa PAO1
Location: Cytoplasmic
Specific function: DNA binding

Protein: probable transcriptional regulator (PA1226)